Text mining of the figure suggests these Homo sapiens genes: WNT1, WNT11, LRP6, LRP5, GSK3B, RHOA, CTNNB1

Caption: A unifying model of Wnt signaling with regard to cardiomyogenesis. Illustrated at the left is the canonical pathway, similar to that in , with the presence of Dkk-1. Dkk-1 can promote cardiac differentiation via canonical inhibition as well as by activating JNK via unclear mechanisms. The G-proteins have also been linked to the canonical pathway. The illustration to the right provides an alternative portrayal of the noncanonical signaling pathway as a single entity. In this model, activation of the heterotrimeric G-protein-linked Fz receptor by Wnt ligand initiates a multifaceted signaling cascade that includes activation of phospholipase C, which generates inositol triphosphate (IP3) and diacyl glycerol (DAG). IP3 mediates cytoplasmic Ca2+ accumulation via its entry from the extracellular space and its release from the sarcoplasmic reticulum (SR). This Ca2+ influx activates PKC (also activated via DAG) and CaMKII. Activation of Frz receptor also activates Dsh responsible for activation of Ca2+-dependent PKC and CaMKII signaling via direct interaction with the βγG-protein subunits, and/or by forming a Dsh/PKC protein complex that drives PKC-dependent JNK signaling. Rho/Rac may also activate JNK via PKC. Although PKC phosphorylates and activates JNK, cardiogenic signaling is incompletely inhibited with JNK inhibition, suggesting other (unknown) transducing elements downstream from PKC, perhaps ultimately involving (ATF/CREB)-mediated transcriptional regulation.
Paper: NONCANONICAL WNT11 SIGNALING AND CARDIOMYOGENIC DIFFERENTIATION. Michael P. Flaherty, et al. Trends Cardiovasc Med. ;18(7):260-268. PMC2673908, Figure 2
Pathway figure: Unifying model of Wnt signaling with regard to cardiomyogenesis
